Ptprd
Organism: Mus musculus
Protein name: Receptor-type tyrosine-protein phosphatase delta

Ligands in cell-cell communication lists:
- Lrfn4 (Leucine-rich repeat and fibronectin type-III domain-containing protein 4): listed by CellChatDB v2, ConnectomeDB2025, OmniPath ligrecextra; PTPR signalling; cell-cell contact; inferred from the human pair; PMID 29674953, 23916315, 26321637, 32822567
- Lrfn5 (Leucine-rich repeat and fibronectin type-III domain-containing protein 5): listed by CellChatDB v2, ConnectomeDB2025, OmniPath ligrecextra; PTPR signalling; cell-cell contact; stimulation; PMID 29674953, 23916315, 27225731, 32822567, 29348579
- Lrrc4b (Leucine-rich repeat-containing protein 4B): listed by CellChatDB v2, ConnectomeDB2025, OmniPath ligrecextra; PTPR signalling; cell-cell contact; inferred from the human pair; PMID 29674953, 23916315, 20139422, 23345436
- Matn1 (Matrilin-1): listed by Cain 2020, OmniPath ligrecextra, Skelly 2018
- Slitrk1 (SLIT and NTRK-like protein 1): listed by CellChatDB v2, ConnectomeDB2025, OmniPath ligrecextra; SLITRK signalling; secreted signaling; inferred from the human pair; PMID 30648269, 30822649, 23345436, 25394468, 32589946
- Slitrk2 (SLIT and NTRK-like protein 2): listed by CellChatDB v2, ConnectomeDB2025, OmniPath ligrecextra; SLITRK signalling; secreted signaling; PMID 30648269, 30822649, 23345436, 25989451
- Slitrk3 (SLIT and NTRK-like protein 3): listed by CellChatDB v2, ConnectomeDB2025, OmniPath ligrecextra; SLITRK signalling; secreted signaling; inferred from the human pair; PMID 30648269, 30822649, 22286174, 23345436
- Il1rap (Interleukin-1 receptor accessory protein): listed by ConnectomeDB2025, OmniPath ligrecextra; PMID 22357843, 25908590, 32822567
- A2AGI2: listed by OmniPath ligrecextra; PMID 33758193
- Il1rapl1 (Interleukin-1 receptor accessory protein-like 1): listed by ConnectomeDB2025; inferred from the human pair; PMID 21926414
- Nlgn3 (Neuroligin-3): listed by ConnectomeDB2025; PMID 33758193
- Omg (Oligodendrocyte-myelin glycoprotein): listed by ConnectomeDB2025; inferred from the human pair; PMID 36178190
- Ptprf (Receptor-type tyrosine-protein phosphatase F): listed by NicheNet v1; predicted
- Slitrk5 (SLIT and NTRK-like protein 5): listed by ConnectomeDB2025; inferred from the human pair; PMID 26004511